# Oncostatin-M receptor
Class: catalytic receptor
Family: IL-6 receptor family
Subunits: Oncostatin M-specific receptor, β subunit|Interleukin-6 receptor, β subunit

Ligands:
1. Endogenous: oncostatin M [OSM] (agonist; human)